Estrane sterols
===============

SwissLipids class SLM:000501267.
Parent class: Estrane derivatives
ChEBI: CHEBI:131641
Lipid structures in the class: 27